MNXR139768: hydroxylamine:ferricytochrome-c oxidoreductase (nitric acid-forming)

Reaction: nitric oxide + 3 H(+) + 3 Ferrocytochrome c = hydroxylamine + 3 Ferricytochrome c
Mass and charge balanced.
EC numbers: 1.7.2.9 (hydroxylamine oxidase)

The same reaction in each source database:
- KEGG R10165 (hydroxylamine:ferricytochrome-c oxidoreductase (nitric acid-forming)): Hydroxylamine + 3 Ferricytochrome c <=> Nitric oxide + 3 Ferrocytochrome c + 3 H+
